TAT1 (SGD:S000000273)
GO-CAM causal activity model. Organism: Saccharomyces cerevisiae S288C.

Annotated activities:
- TAT1 has amino acid transmembrane transporter activity [direct assay: PMID 10654085]
- TAT1 has low-affinity tryptophan transmembrane transporter activity [genetic interaction: PMID 7523855]
- TAT1 acts in tyrosine transport [mutant phenotype: PMID 7523855]
- TAT1 acts in transmembrane transport [direct assay: PMID 10654085]
- TAT1 acts in amino acid transport [direct assay: PMID 10654085]
- TAT1 acts in tryptophan transport [genetic interaction: PMID 7523855]
Other statements:
- TAT1 (located in cell periphery) [high throughput direct assay: PMID 26928762]
- TAT1 (located in endoplasmic reticulum) [high throughput direct assay: PMID 26928762]
- TAT1 (located in plasma membrane) [direct assay: PMID 23666621]